# TAF4-TAF12 subcomplex of TFIID complex

Organism: Homo sapiens

## Subunits
Transcription initiation factor TFIID subunit 12 (TAF12, UniProt Q16514). TAFs are components of the transcription factor IID (TFIID) complex, PCAF histone acetylase complex and TBP-free TAFII complex (TFTC). TAFs components-TIIFD are essential for mediating regulation of RNA polymerase transcription.
Transcription initiation factor TFIID subunit 4 (TAF4, UniProt O00268). Makes part of TFIID is a multimeric protein complex that plays a central role in mediating promoter responses to various activators and repressors. Potentiates transcriptional activation by the AF-2S of the retinoic acid, vitamin D3 and thyroid hormone